L-ascorbate biosynthesis via UDP-alpha-D-glucuronate pathway in Oryctolagus cuniculus (Rabbit)

Class: Cofactor biosynthesis

Sub-pathway: L-ascorbate from UDP-alpha-D-glucuronate
Step 3 of 4: Regucalcin, gene RGN, UniProt Q9TTJ6, EC 3.1.1.17
  D-glucono-1,5-lactone + H2O = D-gluconate + H(+) [RHEA:10440]
  Cofactors: Zn(2+), Mn(2+), Ca(2+), Mg(2+)
  Location: Cytoplasm
